Polypeptide chain elongation in Candida dubliniensis (strain CD36 / ATCC MYA-646 / CBS 7987 / NCPF 3949 / NRRL Y-17841) (Yeast)

Class: Protein biosynthesis

Member: Elongation factor G, mitochondrial, gene MEF1, UniProt B9W9T4
  Location: Mitochondrion
  Function: Mitochondrial GTPase that catalyzes the GTP-dependent ribosomal translocation step during translation elongation. During this step, the ribosome changes from the pre-translocational (PRE) to the post-translocational (POST) state as the newly formed A-site-bound peptidyl-tRNA and P-site-bound deacylated tRNA move to the P and E sites, respectively. Catalyzes the coordinated movement of the two tRNA molecules, the mRNA and conformational changes in the ribosome.
  Evidence for the pathway: by sequence model
